Curated model of A. baumannii AB0057 (BioModels MODEL2406250011): Pentose and glucuronate interconversions
Organism: Acinetobacter baumannii AB0057
8 reactions and 12 genes.

1. 2,5-dioxopentanoate:NADP+ 5-oxidoreductase (25DOPOX), EC 1.2.1.3, 1.2.1.26
   2,5-Dioxopentanoate + Water + Nicotinamide adenine dinucleotide phosphate ⇌ 2-Oxoglutarate + 2 proton + Nicotinamide adenine dinucleotide phosphate - reduced  (cytoplasm)
   Genes: g.1744.peg.1430 or g.1744.peg.95 or g.1744.peg.1867 or g.1744.peg.513

2. Arabinose-5-phosphate isomerase (A5PISO), EC 5.3.1.13
   D-ribulose 5-phosphate(2-) ⇌ D-Arabinose 5-phosphate  (cytoplasm)
   Genes: g.1744.peg.910
   Rhea 23104, 23105; KEGG R01530; MetaNetX MNXR95132

3. L-arabinose isomerase (ARAI), EC 5.3.1.4, 5.3.1.5
   L-arabinose ⇌ L-Ribulose  (cytoplasm)
   Genes: g.1744.peg.394
   MetaNetX MNXR95922

4. D ribose aldose ketose isomerase (DRIBI)
   D-ribose ⇌ D-ribulose  (cytoplasm)
   Genes: g.1744.peg.2589

5. L-ribulose-5-phosphate 3-epimerase (RB5PE), EC 5.1.3.22, 5.-.-.-
   L-Ribulose 5-phosphate ⇌ L-Xylulose 5-phosphate  (cytoplasm)
   Genes: 480119.5.peg.735

6. UDPglucose 6-dehydrogenase (UDPGDr), EC 1.1.1.22
   Water + 2 Nicotinamide adenine dinucleotide + UDPglucose ⇌ 3 proton + 2 Nicotinamide adenine dinucleotide - reduced + UDP-D-glucuronate  (cytoplasm)
   Genes: g.1744.peg.799 or g.1744.peg.34
   Rhea 23596, 23597; KEGG R00286; MetaNetX MNXR141783

7. Xylose isomerase (XYLI1), EC 5.3.1.5
   aldehydo-D-xylose ⇌ D-xylulose  (cytoplasm)
   Genes: g.1744.peg.210
   Rhea 22816, 22817; KEGG R01432; MetaNetX MNXR105253

8. D-Xylonate hydro-lyase (XYLTH), EC 4.2.1.82
   D-Xylonate → 2-Dehydro-3-deoxy-D-xylonate + Water  (cytoplasm)
   Genes: g.1744.peg.1309 or g.1744.peg.1309